Organism: Homo sapiens

Regulation collected from pathway and interaction resources:
- [this gene product] ([this gene product]) acts on [this gene product] [HINT, connectomeDB2020; PMID 29348429, 29348579, 18227064]
- PTPRD (Receptor-type tyrosine-protein phosphatase delta) acts on [this gene product] [Cellinker, HINT, Wojtowicz2020; PMID 32822567, 29348579]
- BTNL9 (Butyrophilin-like protein 9) acts on [this gene product] [Cellinker, Wojtowicz2020; PMID 32822567]
- PTPRF (Receptor-type tyrosine-protein phosphatase F) acts on [this gene product] [Cellinker, Wojtowicz2020; PMID 32822567]
- PTPRS (Receptor-type tyrosine-protein phosphatase S) acts on [this gene product] [Cellinker, Wojtowicz2020; PMID 32822567]
- TIE1 (Tyrosine-protein kinase receptor Tie-1) acts on [this gene product] [Cellinker; PMID 32589946]
- TNFRSF14 (Tumor necrosis factor receptor superfamily member 14) acts on [this gene product] [Cellinker; PMID 32589946]

Intercellular roles and location: adhesion, cell adhesion, cell surface, cell surface ligand, extracellular, ligand, plasma membrane, plasma membrane transmembrane, receptor, secreted, transmembrane

Target: LRFN5
Identifier: Q96NI6
Protein name: Leucine-rich repeat and fibronectin type-III domain-containing protein 5